Organism: Vibrio vulnificus (strain CMCP6)

Member: Acyl carrier protein, gene acpP (VV1_3008), UniProt Q8D8G9
  Location: Cytoplasm
  Function: Carrier of the growing fatty acid chain in fatty acid biosynthesis.
  Evidence for the pathway: by sequence model
Member: 3-hydroxydecanoyl-[acyl-carrier-protein] dehydratase, gene fabA (VV1_2629), UniProt Q8D9H3, EC 4.2.1.59, 5.3.3.14
  a (3R)-hydroxyacyl-[ACP] = a (2E)-enoyl-[ACP] + H2O [RHEA:13097]
  (3R)-hydroxydecanoyl-[ACP] = (2E)-decenoyl-[ACP] + H2O [RHEA:41860]
  (2E)-decenoyl-[ACP] = (3Z)-decenoyl-[ACP] [RHEA:23568]
  Location: Cytoplasm
  Function: Necessary for the introduction of cis unsaturation into fatty acids. Catalyzes the dehydration of (3R)-3-hydroxydecanoyl-ACP to E-(2)-decenoyl-ACP and then its isomerization to Z-(3)-decenoyl-ACP. Can catalyze the dehydratase reaction for beta-hydroxyacyl-ACPs with saturated chain lengths up to 16:0, being most active on intermediate chain length.
  Evidence for the pathway: by sequence model
Member: Beta-ketoacyl-[acyl-carrier-protein] synthase III 1, gene fabH1 (VV1_3011), UniProt Q8D8G6, EC 2.3.1.180
  malonyl-[ACP] + acetyl-CoA + H(+) = 3-oxobutanoyl-[ACP] + CO2 + CoA [RHEA:12080]
  Location: Cytoplasm
  Evidence for the pathway: by sequence model
Member: Beta-ketoacyl-[acyl-carrier-protein] synthase III 2, gene fabH2 (VV2_0349), UniProt Q8D719, EC 2.3.1.180
  malonyl-[ACP] + acetyl-CoA + H(+) = 3-oxobutanoyl-[ACP] + CO2 + CoA [RHEA:12080]
  Location: Cytoplasm
  Evidence for the pathway: by sequence model
Member: Enoyl-[acyl-carrier-protein] reductase [NADH] 1, gene fabV1 (VV1_2829), UniProt Q8D8Y6, EC 1.3.1.9
  a 2,3-saturated acyl-[ACP] + NAD(+) = a (2E)-enoyl-[ACP] + NADH + H(+) [RHEA:10240]
  Function: Involved in the final reduction of the elongation cycle of fatty acid synthesis (FAS II). Catalyzes the reduction of a carbon-carbon double bond in an enoyl moiety that is covalently linked to an acyl carrier protein (ACP).
  Evidence for the pathway: by sequence model
Member: Enoyl-[acyl-carrier-protein] reductase [NADH] 2, gene fabV2 (VV2_0265), UniProt Q8D795, EC 1.3.1.9
  a 2,3-saturated acyl-[ACP] + NAD(+) = a (2E)-enoyl-[ACP] + NADH + H(+) [RHEA:10240]
  Function: Involved in the final reduction of the elongation cycle of fatty acid synthesis (FAS II). Catalyzes the reduction of a carbon-carbon double bond in an enoyl moiety that is covalently linked to an acyl carrier protein (ACP).
  Evidence for the pathway: by sequence model

Pathway: fatty acid biosynthesis (lipid metabolism) in Vibrio vulnificus (strain CMCP6).
